MNXR178771: TRANS-RXNAVI-26433.ce.brachyexp.CPD-9394_CPD-9394

Reaction: alpha-abequopyranose (MNXM1364220) [side 1] = alpha-abequopyranose (MNXM1364220) [side 2]
Mass and charge balanced. Transport between compartments.

The same reaction in each source database:
- ModelSEED rxn29439 (TRANS-RXNAVI-26433.ce.brachyexp.CPD-9394_CPD-9394): Abequose [outside] = Abequose [inside]
